Automatic matches of the figure's words to Homo sapiens gene names (unchecked): BDNF, PDK1, RHEB, TSC2, TSC1, MTOR, RICTOR, EEF2K, EEF2

Caption: PI3K/AKT/mTOR signaling pathway showing interacting activation and regulatory feedback loops. Adapted from Hoeffer and Klann.
Paper: Targeting the PI3K/AKT/mTOR Pathway: Biomarkers of Success and Tribulation. Taofeek K. Owonikoko, et al. Am Soc Clin Oncol Educ Book. :10.1200/EdBook_AM.2013.33.e395. PMC3821994, FIG 1
Pathway figure: PI3K/AKT/mTOR signaling pathway showing interacting activation and regulatory feedback loops
